Kinetic measurements of one enzymatic reaction
Mus musculus: Phosphoric monoester hydrolases (EC 3.1.3). Source: Role of inosine 5'-phosphate in activating glucose-bisphosphatase (PMID 6301545).
  forward direction; tissue brain; activated by Mg2+, IMP; rate law Michaelis-Menten; pH 7.3, 37 °C; concentration(Glucose 1,6-bisphosphate) 2e-05 to 0.0002 M, Km(Glucose 1,6-bisphosphate) 2e-05 M, concentration(Mg2+) 0.002 M, concentration(IMP) 4e-06 to 3.2e-05 M
  forward direction; tissue brain; activated by IMP, Mg2+; rate law Michaelis-Menten; pH 7.3, 37 °C; Km(IMP) 9e-06 M, concentration(Mg2+) 0.002 M, concentration(IMP) 4e-06 to 3.2e-05 M, concentration(Glucose 1,6-bisphosphate) 2e-05 to 0.0002 M
  forward direction; tissue brain; activated by Mg2+; pH 7.3, 37 °C; concentration(Mg2+) 0.002 M, Km(Glucose 1,6-bisphosphate) 0.00015 M, concentration(Glucose 1,6-bisphosphate) 2e-05 to 0.0002 M
  forward direction; tissue brain; activated by Mg2+, IMP; rate law Activation; pH 7.3, 37 °C; concentration(IMP) 0.0001 M, concentration(Glucose 1,6-bisphosphate) 1e-05 to 0.0001 M, concentration(Mg2+) 0.0001 to 0.002 M, Activation constant(Mg2+) 8.6e-05 M
  forward direction; tissue brain; activated by IMP, Mg2+; rate law Competitive product inhibition; pH 7.3, 37 °C; concentration(IMP) 0 to 0.0001 M, concentration(Glucose 1,6-bisphosphate) 5e-05 M, Ki(Glucose 1-phosphate) 5e-06 M, concentration(Mg2+) 0.002 M
  forward direction; tissue brain; activated by IMP, Mg2+; rate law Competitive product inhibition; pH 7.3, 37 °C; concentration(Glucose 1,6-bisphosphate) 5e-05 M, concentration(IMP) 0 to 0.0001 M, concentration(Mg2+) 0.002 M, Ki(Glucose 6-phosphate) 1.8e-05 M
  forward direction; tissue brain; activated by Mg2+, IMP; inhibited by KCl; concentration(IMP) 0.0001 M, concentration(Mg2+) 0.002 M, IC50(KCl) 0.2 M, concentration(Glucose 1,6-bisphosphate) 5e-05 M
  forward direction; tissue brain; activated by Mg2+, IMP; inhibited by Potassium acetate; IC50(Potassium acetate) 0.2 M, concentration(Glucose 1,6-bisphosphate) 5e-05 M, concentration(Mg2+) 0.002 M, concentration(IMP) 0.0001 M
  forward direction; tissue brain; activated by Mg2+, IMP; inhibited by Potassium phosphate; concentration(IMP) 0.0001 M, concentration(Glucose 1,6-bisphosphate) 5e-05 M, IC50(Potassium phosphate) 0.01 M, concentration(Mg2+) 0.002 M
  forward direction; tissue brain; activated by Mg2+, GMP; rate law Activation; pH 7.3, 37 °C; concentration(Glucose 1,6-bisphosphate) 5e-05 M, Activation constant(GMP) 7e-05 M, concentration(Mg2+) 0.002 M
  forward direction; tissue brain; activated by Mg2+, IMP; inhibited by Mannose 1,6-bisphosphate; rate law Competitive inhibition; pH 7.3, 37 °C; concentration(Mg2+) 0.002 M, Km(Glucose 1,6-bisphosphate) 9e-06 M, Ki(Mannose 1,6-bisphosphate) 1e-05 M, concentration(Glucose 1,6-bisphosphate) 5e-05 M
Mus musculus: Phosphoric monoester hydrolases (EC 3.1.3), Pmm1 (O35621). Source: Mammalian phosphomannomutase PMM1 is the brain IMP-sensitive glucose-1,6-bisphosphatase (PMID 18927083).
  forward direction; tissue brain; activated by IMP; cofactor Mg2+; rate law Activation; recombinant; pH 7.1; concentration(unknown compound) 2e-05 mg/ml, concentration(Glucose 1,6-bisphosphate) 0.00015 M, Activation constant(IMP) 3e-06 M, concentration(Mg2+) 0.0025 M, concentration(IMP) 0 to 0.0001 M
  forward direction; tissue brain; activated by GMP; cofactor Mg2+; rate law Activation; recombinant; pH 7.1; concentration(unknown compound) 2e-05 mg/ml, concentration(GMP) 0 to 0.0001 M, concentration(Mg2+) 0.0025 M, concentration(Glucose 1,6-bisphosphate) 0.00015 M, Activation constant(GMP) 8e-05 M
  forward direction; tissue brain; activated by IMP; cofactor Mg2+; recombinant; pH 7.1; concentration(Mg2+) 0.0025 M, concentration(Glucose 1,6-bisphosphate) 0.00015 M, concentration(unknown compound) 2e-05 mg/ml, concentration(IMP) 1e-06 M, Km(Glucose 1,6-bisphosphate) 1.7e-05 M
  forward direction; tissue brain; activated by IMP; cofactor Mg2+; recombinant; pH 7.1; concentration(Mg2+) 0.0025 M, concentration(unknown compound) 2e-05 mg/ml, concentration(Glucose 1,6-bisphosphate) 0.00015 M, concentration(IMP) 2e-05 M, Km(Glucose 1,6-bisphosphate) 4e-05 M

Reaction: H2O + 2 Glucose 1,6-bisphosphate <-> 2 Phosphate + Glucose 6-phosphate + Glucose 1-phosphate (SABIO-RK)